Automatic matches of the figure's words to Homo sapiens gene names (unchecked): TRAF3IP3, MAVS, TBK1, TRAF3, IRF3
Automatic matches of the figure's words to Mus musculus gene names (unchecked): Traf3ip3, Mavs, Tbk1, Traf3, Irf3

Caption: TRAF3IP3 inhibits the RLR sensing pathway by targeting at node of TBK1 and TRAF3.
Paper: TRAF3IP3 negatively regulates cytosolic RNA induced anti-viral signaling by promoting TBK1 K48 ubiquitination. Meng Deng, et al. Nat Commun. 2020;11:2193. PMC7198545, F8
Pathway figure: TRAF3IP3 negatively regulates cytosolic RNA induced anti-viral signaling by promoting TBK1 K48 ubiquitination
